MSH6: innate immunity interactions
Curated in InnateDB. Organism: Homo sapiens.

- NME2 interacts with MSH6 (physical association; MSH6 dna). chromatin immunoprecipitation assay, epithelial cell of lung, lung adenocarcinoma cell line, PMID 25249619